Organism: Arabidopsis thaliana
EC: 1.4.1.14

Reactions catalysed:
L-Glutamine + Oxoglutaric acid + NADH + Hydrogen Ion => NAD + L-Glutamic acid

Function:
Involved in glutamate biosynthesis. Required for non-photorespiratory ammonium assimilation. Probably involved in primary ammonium assimilation in roots.

Enzyme or complex: Glutamate synthase 1 [NADH], chloroplastic (GLT1, UniProt Q9LV03)